PI4KA: pathway-derived functional interactions
Reactome functional interaction network. Organism: Homo sapiens.

PI4KA is acted on by [activation] ITGAV, ITGB3, VTN.
PI4KA is acted on by [expression control] STAT1, STAT2.
PI4KA is functionally linked, without direction, to [same complex, shared input] PTK2B.
PI4KA is functionally linked, without direction, to [same complex] PI4KB.